# atp gated
Organism: Homo sapiens
Source: Surfaceome, functional category of intercellular communication
Parent category: ion channel

Members (6):
- P2RX1, P2RX2, P2RX3, P2RX4, P2RX6, P2RX7